JWS Online model kouril6

Theresa Kouril,1,2 Johann J. Eicher,2 Bettina Siebers1 and Jacky L. Snoep2,3,4,*
1Molecular Enzyme Technology and Biochemistry (MEB), BiofilmCentre, Faculty of Chemistry, University of Duisburg-Essen, Duisburg, Germany; 2Department of Biochemistry, Stellenbosch University, Private Bag X1, Matieland 7602, South Africa; 3Molecular Cell Physiology, Vrije Universiteit Amsterdam, Amsterdam, The Netherlands; 4MIB, University of Manchester, Manchester, UK.
In (hyper)thermophilic organisms metabolic processes have to be adapted to function optimally at high temperature. We compared the gluconeogenetic conversion of 3-phosphoglycerate via 1,3-bisphosphoglycerate to glyceraldehyde-3-phosphate at 30 C and at 70 C. At 30 C it was possible to produce 1,3-bisphosphoglycerate from 3-phosphoglycerate, but at 70 C, 1,3- bisphosphoglycerate was dephosphorylated rapidly to 3-phosphoglycerate, effectively turning the phosphoglycerate kinase into a futile cycle. When phosphoglycerate kinase was incubated together with glyceraldehyde 3-phosphate dehydrogenase it was possible to convert 3-phosphoglycerate to glyceraldehyde 3-phosphate, both at 30 C and at 70 C, however, at 70 C only low concentrations of product were observed due to thermal instability of glyceraldehyde 3-phosphate. Thus, thermolabile intermediates challenge central metabolic reactions and require special adaptation strategies for life at high temperature.
Microbiology

| Name | Definition |
|---|
| Id | Name | Spatial dimensions | Size | |
|---|---|---|---|---|
| default | — | 0.0 | 1.0 |
| Id | Name | Initial quantity | Compartment | Fixed | |
|---|---|---|---|---|---|
| ADP | — | 0.0 | default | ✘ | |
| ATP | — | 10.0 | default | ✘ | |
| BPG | — | 0.0 | default | ✘ | |
| P3G | — | 4.5 | default | ✘ | |
| pep | — | 5.0 | default | ✘ | |
| phos | phos | 0.0 | default | ✘ | |
| pyr | — | 0.1 | default | ✘ |

| Definition |
|---|
| Id | Name | Objective coefficient | Reaction Equation and Kinetic Law | Flux bounds | |
|---|---|---|---|---|---|
| v1 | — | ATP + P3G = ADP + BPG protPGK * (-VmrPGK * ADP * BPG / (KpgkADP * KpgkBPG) + VmfPGK * ATP * P3G / (KpgkATP * KpgkP3G)) / ((1 + ADP / KiADP) * (1 + P3G / KpgkP3G * (1 + ATP / KpgkATP) + BPG / KpgkBPG * (1 + ADP / KpgkADP))) | |||
| v2 | — | ADP + pep = ATP + pyr kPK * ADP * pep | |||
| v3 | — | BPG = phos + P3G kd * BPG |
| Id | Value | |
|---|---|---|
| KiADP | 1.01661161972841 | |
| KpgkADP | 0.374683891073216 | |
| KpgkATP | 9.30939957007288 | |
| KpgkBPG | 0.00824346710166223 | |
| KpgkP3G | 0.567800672197298 | |
| VmfPGK | 17.2125572084323 | |
| VmrPGK | 37.9602642543915 | |
| kPK | 10.0 | |
| kd | 0.736416 | |
| protPGK | 0.0034 |
| Id | Value | Reaction |
|---|
| Definition |
|---|
| Definition |
|---|
| Definition |
|---|
| Definition |
|---|
| Trigger | Assignments |
|---|